PAS_chr2-2_0202 regulon
Komagataella phaffii GS115, YEASTRACT+

Systematic name: PAS_chr2-2_0202
Product: uncharacterized protein
Targets: 607 genes: 0 with DNA binding evidence, 607 with expression evidence, 0 with both
Sign: positive means that the factor raises the gene's expression

Proteomics - wt vs TF mutant (indirect evidence; PMID 41087568). Strain X-33. Condition: YPGly medium pH8.0. Genes positively regulated (1):
PAS_chr1-1_0117

RNA-seq analysis - WT vs TF Deletion (indirect evidence; PMID 41087568). Strain X-33. Condition: 0min: Cells were grown in YPD medium (1% yeast extract, 2% peptone, 2% glucose) at 30°C with shaking. For alkalinization experiments, exponentially growing cultures at pH 5.5 were shifted to pH 8.0 by addition of NaOH. Samples were collected at 0min (pre-shift) post-alkalinization. Genes positively regulated (177):
PAS_chr1-3_0013, PAS_chr1-3_0087, PAS_chr1-3_0096, PAS_chr1-3_0111, PAS_chr1-3_0149, PAS_chr1-3_0301, PAS_chr1-3_0256, PAS_chr1-3_0312, PAS_chr1-1_0461, PAS_chr1-1_0012, PAS_chr1-1_0023, PAS_chr1-1_0074, PAS_chr1-1_0166, PAS_chr1-1_0172, PAS_chr1-1_0267, PAS_chr1-1_0290, PAS_chr1-1_0364, PAS_chr1-4_0070, PAS_chr1-4_0082, PAS_chr1-4_0110, PAS_chr1-4_0121, PAS_chr1-4_0162, PAS_chr1-4_0163, PAS_chr1-4_0226, PAS_chr1-4_0229,
PAS_chr1-4_0235, PAS_chr1-4_0239, PAS_chr1-4_0665, PAS_chr1-4_0270, PAS_chr1-4_0350, PAS_chr1-4_0674, PAS_chr1-4_0392, PAS_chr1-4_0412, PAS_chr1-4_0419, PAS_chr1-4_0472, PAS_chr1-4_0512, PAS_chr1-4_0587, PAS_chr1-4_0696, PAS_c121_0012, PAS_FragB_0004, PAS_FragB_0010, PAS_FragB_0011, PAS_FragB_0018, PAS_FragB_0066, PAS_chr2-1_0008, PAS_chr2-1_0009, PAS_chr2-1_0014, PAS_chr2-1_0055, PAS_chr2-1_0081, PAS_chr2-1_0098,
PAS_chr2-1_0142, PAS_chr2-1_0147, PAS_chr2-1_0169, PAS_chr2-1_0171, PAS_chr2-1_0218, PAS_chr2-1_0239, PAS_chr2-1_0266, PAS_chr2-1_0270, PAS_chr2-1_0314, PAS_chr2-1_0344, PAS_chr2-1_0350, PAS_chr2-1_0428, PAS_chr2-1_0429, PAS_chr2-1_0478, PAS_chr2-1_0481, PAS_chr2-1_0483, PAS_chr2-1_0484, PAS_chr2-1_0502, PAS_chr2-1_0505, PAS_chr2-1_0512, PAS_chr2-1_0515, PAS_chr2-1_0522, PAS_chr2-1_0571, PAS_chr2-1_0622, PAS_chr2-1_0876,
PAS_chr2-1_0676, PAS_chr2-1_0693, PAS_chr2-1_0746, PAS_chr2-1_0751, PAS_chr2-1_0758, PAS_chr2-2_0393, PAS_chr2-2_0368, PAS_chr2-2_0346, PAS_chr2-2_0330, PAS_chr2-2_0291, PAS_chr2-2_0489, PAS_chr2-2_0486, PAS_chr2-2_0271, PAS_chr2-2_0266, PAS_chr2-2_0265, PAS_chr2-2_0251, PAS_chr2-2_0210, PAS_chr2-2_0206, PAS_chr2-2_0200, PAS_chr2-2_0121, PAS_chr2-2_0116, PAS_chr2-2_0113, PAS_chr2-2_0029, PAS_chr2-2_0019, PAS_chr3_0015,
PAS_chr3_0016, PAS_chr3_0056, PAS_chr3_0060, PAS_chr3_1149, PAS_chr3_0076, PAS_chr3_0121, PAS_chr3_0137, PAS_chr3_1162, PAS_chr3_0249, PAS_chr3_0287, PAS_chr3_0288, PAS_chr3_0332, PAS_chr3_0335, PAS_chr3_0389, PAS_chr3_0413, PAS_chr3_0428, PAS_chr3_1192, PAS_chr3_0541, PAS_chr3_0578, PAS_chr3_0582, PAS_chr3_1200, PAS_chr3_0588, PAS_chr3_0589, PAS_chr3_0590, PAS_chr3_0598,
PAS_chr3_0613, PAS_chr3_0686, PAS_chr3_0690, PAS_chr3_0745, PAS_chr3_0807, PAS_chr3_0811, PAS_chr3_0837, PAS_chr3_0914, PAS_chr3_0945, PAS_chr3_0952, PAS_chr3_0960, PAS_chr3_0961, PAS_chr3_0985, PAS_chr3_1033, PAS_chr3_1051, PAS_chr3_1140, PAS_c131_0014, PAS_chr4_0012, PAS_chr4_0040, PAS_chr4_0915, PAS_chr4_0043, PAS_chr4_0157, PAS_chr4_0164, PAS_chr4_0214, PAS_chr4_0249,
PAS_chr4_0252, PAS_chr4_0284, PAS_chr4_0299, PAS_chr4_0359, PAS_chr4_0374, PAS_chr4_0953, PAS_chr4_0408, PAS_chr4_0436, PAS_chr4_0470, PAS_chr4_0520, PAS_chr4_0972, PAS_chr4_0562, PAS_chr4_0584, PAS_chr4_0623, PAS_chr4_0672, PAS_chr4_0680, PAS_chr4_0682, PAS_chr4_0683, PAS_chr4_0754, PAS_chr4_0767, PAS_chr4_0774, PAS_chr4_0779, PAS_chr4_0786, PAS_chr4_0838, PAS_chr4_0843,
PAS_chr4_0883, PAS_FragD_0027

RNA-seq analysis - WT vs TF Deletion (indirect evidence; PMID 41087568). Strain X-33. Condition: 15min: Cells were grown in YPD medium (1% yeast extract, 2% peptone, 2% glucose) at 30°C with shaking. For alkalinization experiments, exponentially growing cultures at pH 5.5 were shifted to pH 8.0 by addition of NaOH. Samples were collected at 15min post-alkalinization. Genes positively regulated (198):
PAS_chr1-3_0015, PAS_chr1-3_0018, PAS_chr1-3_0043, PAS_chr1-3_0053, PAS_chr1-3_0058, PAS_chr1-3_0079, PAS_chr1-3_0087, PAS_chr1-3_0106, PAS_chr1-3_0164, PAS_chr1-3_0165, PAS_chr1-3_0209, PAS_chr1-3_0215, PAS_chr1-3_0226, PAS_chr1-3_0227, PAS_chr1-1_0461, PAS_chr1-1_0013, PAS_chr1-1_0040, PAS_chr1-1_0101, PAS_chr1-1_0117, PAS_chr1-1_0147, PAS_chr1-1_0169, PAS_chr1-1_0170, PAS_chr1-1_0175, PAS_chr1-1_0176, PAS_chr1-1_0184,
PAS_chr1-1_0226, PAS_chr1-1_0293, PAS_chr1-1_0357, PAS_chr1-1_0381, PAS_chr1-1_0397, PAS_chr1-4_0030, PAS_chr1-4_0082, PAS_chr1-4_0126, PAS_chr1-4_0162, PAS_chr1-4_0167, PAS_chr1-4_0178, PAS_chr1-4_0208, PAS_chr1-4_0226, PAS_chr1-4_0233, PAS_chr1-4_0244, PAS_chr1-4_0294, PAS_chr1-4_0667, PAS_chr1-4_0668, PAS_chr1-4_0302, PAS_chr1-4_0330, PAS_chr1-4_0338, PAS_chr1-4_0378, PAS_chr1-4_0384, PAS_chr1-4_0398, PAS_chr1-4_0410,
PAS_chr1-4_0430, PAS_chr1-4_0545, PAS_chr1-4_0561, PAS_chr1-4_0618, PAS_chr1-4_0696, PAS_chr1-4_0641, PAS_c121_0012, PAS_FragB_0011, PAS_FragB_0048, PAS_chr2-1_0006, PAS_chr2-1_0008, PAS_chr2-1_0009, PAS_chr2-1_0807, PAS_chr2-1_0055, PAS_chr2-1_0064, PAS_chr2-1_0085, PAS_chr2-1_0116, PAS_chr2-1_0117, PAS_chr2-1_0811, PAS_chr2-1_0141, PAS_chr2-1_0162, PAS_chr2-1_0171, PAS_chr2-1_0174, PAS_chr2-1_0210, PAS_chr2-1_0218,
PAS_chr2-1_0239, PAS_chr2-1_0242, PAS_chr2-1_0260, PAS_chr2-1_0825, PAS_chr2-1_0351, PAS_chr2-1_0358, PAS_chr2-1_0425, PAS_chr2-1_0460, PAS_chr2-1_0469, PAS_chr2-1_0515, PAS_chr2-1_0552, PAS_chr2-1_0622, PAS_chr2-1_0625, PAS_chr2-1_0631, PAS_chr2-1_0632, PAS_chr2-1_0887, PAS_chr2-1_0771, PAS_chr2-2_0397, PAS_chr2-2_0394, PAS_chr2-2_0493, PAS_chr2-2_0342, PAS_chr2-2_0330, PAS_chr2-2_0289, PAS_chr2-2_0288, PAS_chr2-2_0279,
PAS_chr2-2_0271, PAS_chr2-2_0206, PAS_chr2-2_0205, PAS_chr2-2_0200, PAS_chr2-2_0143, PAS_chr2-2_0116, PAS_chr2-2_0042, PAS_chr2-2_0029, PAS_chr2-2_0019, PAS_chr3_0048, PAS_chr3_0053, PAS_chr3_0075, PAS_chr3_0084, PAS_chr3_0121, PAS_chr3_0150, PAS_chr3_1157, PAS_chr3_1160, PAS_chr3_0185, PAS_chr3_0287, PAS_chr3_0288, PAS_chr3_0341, PAS_chr3_0347, PAS_chr3_0371, PAS_chr3_1184, PAS_chr3_0414,
PAS_chr3_0418, PAS_chr3_0421, PAS_chr3_0469, PAS_chr3_0492, PAS_chr3_0493, PAS_chr3_0588, PAS_chr3_0589, PAS_chr3_0598, PAS_chr3_0625, PAS_chr3_1206, PAS_chr3_0667, PAS_chr3_0688, PAS_chr3_0690, PAS_chr3_0787, PAS_chr3_0795, PAS_chr3_0803, PAS_chr3_0815, PAS_chr3_0836, PAS_chr3_0843, PAS_chr3_1226, PAS_chr3_0865, PAS_chr3_1231, PAS_chr3_1232, PAS_chr3_0876, PAS_chr3_0895,
PAS_chr3_0934, PAS_chr3_0939, PAS_chr3_0943, PAS_chr3_1242, PAS_chr3_0960, PAS_chr3_0979, PAS_chr4_0031, PAS_chr4_0063, PAS_chr4_0917, PAS_chr4_0074, PAS_chr4_0075, PAS_chr4_0076, PAS_chr4_0104, PAS_chr4_0927, PAS_chr4_0271, PAS_chr4_0277, PAS_chr4_0940, PAS_chr4_0357, PAS_chr4_0358, PAS_chr4_0359, PAS_chr4_0360, PAS_chr4_0375, PAS_chr4_0451, PAS_chr4_0498, PAS_chr4_0500,
PAS_chr4_0508, PAS_chr4_0972, PAS_chr4_0532, PAS_chr4_0553, PAS_chr4_0559, PAS_chr4_0560, PAS_chr4_0584, PAS_chr4_0586, PAS_chr4_0601, PAS_chr4_0618, PAS_chr4_0632, PAS_chr4_0633, PAS_chr4_0681, PAS_chr4_0682, PAS_chr4_0683, PAS_chr4_0687, PAS_chr4_0688, PAS_chr4_0767, PAS_chr4_0779, PAS_chr4_0802, PAS_chr4_0807, PAS_chr4_0890, PAS_FragD_0023

RNA-seq analysis - WT vs TF Deletion (indirect evidence; PMID 41087568). Strain X-33. Condition: 30min: Cells were grown in YPD medium (1% yeast extract, 2% peptone, 2% glucose) at 30°C with shaking. For alkalinization experiments, exponentially growing cultures at pH 5.5 were shifted to pH 8.0 by addition of NaOH. Samples were collected at 30min post-alkalinization. Genes positively regulated (135):
PAS_chr1-3_0015, PAS_chr1-3_0018, PAS_chr1-3_0053, PAS_chr1-3_0079, PAS_chr1-3_0106, PAS_chr1-3_0161, PAS_chr1-3_0209, PAS_chr1-3_0226, PAS_chr1-1_0461, PAS_chr1-1_0013, PAS_chr1-1_0040, PAS_chr1-1_0069, PAS_chr1-1_0070, PAS_chr1-1_0101, PAS_chr1-1_0117, PAS_chr1-1_0159, PAS_chr1-1_0170, PAS_chr1-1_0397, PAS_chr1-1_0398, PAS_chr1-4_0030, PAS_chr1-4_0082, PAS_chr1-4_0110, PAS_chr1-4_0123, PAS_chr1-4_0126, PAS_chr1-4_0162,
PAS_chr1-4_0167, PAS_chr1-4_0208, PAS_chr1-4_0226, PAS_chr1-4_0233, PAS_chr1-4_0274, PAS_chr1-4_0302, PAS_chr1-4_0303, PAS_chr1-4_0305, PAS_chr1-4_0383, PAS_chr1-4_0384, PAS_chr1-4_0410, PAS_chr1-4_0417, PAS_chr1-4_0447, PAS_chr1-4_0561, PAS_chr1-4_0696, PAS_chr1-4_0641, PAS_chr2-1_0006, PAS_chr2-1_0008, PAS_chr2-1_0009, PAS_chr2-1_0027, PAS_chr2-1_0807, PAS_chr2-1_0064, PAS_chr2-1_0088, PAS_chr2-1_0117, PAS_chr2-1_0811,
PAS_chr2-1_0817, PAS_chr2-1_0239, PAS_chr2-1_0242, PAS_chr2-1_0351, PAS_chr2-1_0469, PAS_chr2-1_0515, PAS_chr2-1_0552, PAS_chr2-1_0625, PAS_chr2-1_0631, PAS_chr2-1_0771, PAS_chr2-1_0789, PAS_chr2-2_0397, PAS_chr2-2_0394, PAS_chr2-2_0381, PAS_chr2-2_0375, PAS_chr2-2_0342, PAS_chr2-2_0271, PAS_chr2-2_0205, PAS_chr2-2_0143, PAS_chr2-2_0116, PAS_chr2-2_0019, PAS_chr3_0048, PAS_chr3_0053, PAS_chr3_0084, PAS_chr3_0150,
PAS_chr3_1157, PAS_chr3_1160, PAS_chr3_0182, PAS_chr3_0284, PAS_chr3_0287, PAS_chr3_0289, PAS_chr3_0328, PAS_chr3_0341, PAS_chr3_1184, PAS_chr3_0394, PAS_chr3_0421, PAS_chr3_0448, PAS_chr3_0507, PAS_chr3_1199, PAS_chr3_0588, PAS_chr3_0589, PAS_chr3_0690, PAS_chr3_0733, PAS_chr3_0787, PAS_chr3_0815, PAS_chr3_0865, PAS_chr3_1232, PAS_chr3_1242, PAS_chr3_0957, PAS_chr3_1024,
PAS_chr3_1111, PAS_chr4_0018, PAS_chr4_0031, PAS_chr4_0917, PAS_chr4_0075, PAS_chr4_0919, PAS_chr4_0192, PAS_chr4_0215, PAS_chr4_0927, PAS_chr4_0235, PAS_chr4_0245, PAS_chr4_0252, PAS_chr4_0277, PAS_chr4_0357, PAS_chr4_0359, PAS_chr4_0430, PAS_chr4_0451, PAS_chr4_0461, PAS_chr4_0498, PAS_chr4_0500, PAS_chr4_0972, PAS_chr4_0553, PAS_chr4_0560, PAS_chr4_0618, PAS_chr4_0633,
PAS_chr4_0652, PAS_chr4_0662, PAS_chr4_0681, PAS_chr4_0767, PAS_chr4_0779, PAS_chr4_0802, PAS_chr4_0807, PAS_chr4_0851, PAS_chr4_0883, PAS_chr4_0890

RNA-seq analysis - WT vs TF Deletion (indirect evidence; PMID 41087568). Strain X-33. Condition: 60min: Cells were grown in YPD medium (1% yeast extract, 2% peptone, 2% glucose) at 30°C with shaking. For alkalinization experiments, exponentially growing cultures at pH 5.5 were shifted to pH 8.0 by addition of NaOH. Samples were collected at 60min post-alkalinization. Genes positively regulated (64):
PAS_chr1-3_0018, PAS_chr1-3_0079, PAS_chr1-3_0209, PAS_chr1-1_0040, PAS_chr1-1_0101, PAS_chr1-1_0170, PAS_chr1-1_0179, PAS_chr1-1_0388, PAS_chr1-1_0397, PAS_chr1-4_0090, PAS_chr1-4_0123, PAS_chr1-4_0208, PAS_chr1-4_0226, PAS_chr1-4_0330, PAS_chr1-4_0570, PAS_chr1-4_0696, PAS_chr2-1_0005, PAS_chr2-1_0008, PAS_chr2-1_0009, PAS_chr2-1_0045, PAS_chr2-1_0049, PAS_chr2-1_0807, PAS_chr2-1_0064, PAS_chr2-1_0811, PAS_chr2-1_0175,
PAS_chr2-1_0239, PAS_chr2-1_0337, PAS_chr2-1_0426, PAS_chr2-1_0469, PAS_chr2-1_0515, PAS_chr2-1_0659, PAS_chr2-1_0706, PAS_chr2-2_0342, PAS_chr2-2_0271, PAS_chr2-2_0143, PAS_chr2-2_0116, PAS_chr2-2_0019, PAS_chr3_0048, PAS_chr3_0095, PAS_chr3_0172, PAS_chr3_0284, PAS_chr3_0341, PAS_chr3_0588, PAS_chr3_0589, PAS_chr3_0787, PAS_chr3_1231, PAS_chr3_1232, PAS_chr3_1117, PAS_chr4_0018, PAS_chr4_0104,
PAS_chr4_0927, PAS_chr4_0252, PAS_chr4_0291, PAS_chr4_0399, PAS_chr4_0430, PAS_chr4_0450, PAS_chr4_0480, PAS_chr4_0969, PAS_chr4_0498, PAS_chr4_0500, PAS_chr4_0553, PAS_chr4_0836, PAS_chr4_0851, PAS_chr4_0883

RNA-seq analysis - WT vs TF Deletion (indirect evidence; PMID 41087568). Strain X-33. Condition: 30min: Cells were grown in YPD medium (1% yeast extract, 2% peptone, 2% glucose) at 30°C with shaking. For alkalinization experiments, exponentially growing cultures at pH 5.5 were shifted to pH 8.0 by addition of NaOH. Samples were collected at 30min post-alkalinization. Genes negatively regulated (72):
PAS_chr1-3_0054, PAS_chr1-3_0159, PAS_chr1-3_0233, PAS_chr1-3_0250, PAS_chr1-1_0030, PAS_chr1-1_0135, PAS_chr1-1_0136, PAS_chr1-1_0143, PAS_chr1-1_0156, PAS_chr1-1_0174, PAS_chr1-1_0196, PAS_chr1-1_0210, PAS_chr1-1_0273, PAS_chr1-1_0300, PAS_chr1-1_0351, PAS_chr1-1_0361, PAS_chr1-4_0015, PAS_chr1-4_0083, PAS_chr1-4_0213, PAS_chr1-4_0220, PAS_chr1-4_0368, PAS_chr1-4_0431, PAS_chr1-4_0440, PAS_chr1-4_0521, PAS_chr1-4_0564,
PAS_chr2-1_0012, PAS_chr2-1_0048, PAS_chr2-1_0057, PAS_chr2-1_0135, PAS_chr2-1_0436, PAS_chr2-1_0514, PAS_chr2-1_0581, PAS_chr2-1_0586, PAS_chr2-1_0874, PAS_chr2-2_0312, PAS_chr2-2_0208, PAS_chr2-2_0114, PAS_chr2-2_0009, PAS_chr2-2_0005, PAS_chr3_0032, PAS_chr3_0205, PAS_chr3_0243, PAS_chr3_0311, PAS_chr3_0315, PAS_chr3_1187, PAS_chr3_0412, PAS_chr3_0484, PAS_chr3_0486, PAS_chr3_0522, PAS_chr3_0527,
PAS_chr3_0563, PAS_chr3_0668, PAS_chr3_0697, PAS_chr3_0765, PAS_chr3_0772, PAS_chr3_0872, PAS_chr3_0933, PAS_chr4_0128, PAS_chr4_0151, PAS_chr4_0238, PAS_chr4_0279, PAS_chr4_0319, PAS_chr4_0342, PAS_chr4_0948, PAS_chr4_0959, PAS_chr4_0497, PAS_chr4_0502, PAS_chr4_0531, PAS_chr4_0637, PAS_chr4_0638, PAS_chr4_0691, PAS_chr4_0828

RNA-seq analysis - WT vs TF Deletion (indirect evidence; PMID 41087568). Strain X-33. Condition: 15min: Cells were grown in YPD medium (1% yeast extract, 2% peptone, 2% glucose) at 30°C with shaking. For alkalinization experiments, exponentially growing cultures at pH 5.5 were shifted to pH 8.0 by addition of NaOH. Samples were collected at 15min post-alkalinization. Genes negatively regulated (66):
PAS_chr1-3_0056, PAS_chr1-3_0072, PAS_chr1-3_0073, PAS_chr1-1_0022, PAS_chr1-1_0030, PAS_chr1-1_0076, PAS_chr1-1_0314, PAS_chr1-1_0414, PAS_chr1-4_0005, PAS_chr1-4_0016, PAS_chr1-4_0035, PAS_chr1-4_0177, PAS_chr1-4_0199, PAS_chr1-4_0213, PAS_chr1-4_0232, PAS_chr1-4_0670, PAS_chr1-4_0431, PAS_chr1-4_0533, PAS_chr1-4_0642, PAS_chr2-1_0012, PAS_chr2-1_0032, PAS_chr2-1_0044, PAS_chr2-1_0139, PAS_chr2-1_0245, PAS_chr2-1_0307,
PAS_chr2-1_0852, PAS_chr2-1_0605, PAS_chr2-1_0619, PAS_chr2-2_0434, PAS_chr2-2_0241, PAS_chr2-2_0170, PAS_chr2-2_0130, PAS_chr2-2_0009, PAS_chr3_0110, PAS_chr3_0160, PAS_chr3_1158, PAS_chr3_0212, PAS_chr3_0319, PAS_chr3_0348, PAS_chr3_0498, PAS_chr3_0600, PAS_chr3_0644, PAS_chr3_0707, PAS_chr3_0813, PAS_chr3_1008, PAS_chr3_1079, PAS_chr3_1253, PAS_chr3_1110, PAS_chr3_1141, PAS_chr4_0029,
PAS_chr4_0108, PAS_chr4_0142, PAS_chr4_0258, PAS_chr4_0283, PAS_chr4_0946, PAS_chr4_0947, PAS_chr4_0958, PAS_chr4_0487, PAS_chr4_0594, PAS_chr4_0616, PAS_chr4_0638, PAS_chr4_0666, PAS_chr4_0750, PAS_chr4_0809, PAS_chr4_0828, PAS_chr4_0845

RNA-seq analysis - WT vs TF Deletion (indirect evidence; PMID 41087568). Strain X-33. Condition: 60min: Cells were grown in YPD medium (1% yeast extract, 2% peptone, 2% glucose) at 30°C with shaking. For alkalinization experiments, exponentially growing cultures at pH 5.5 were shifted to pH 8.0 by addition of NaOH. Samples were collected at 60min post-alkalinization. Genes negatively regulated (51):
PAS_chr1-3_0095, PAS_chr1-3_0129, PAS_chr1-3_0169, PAS_chr1-1_0085, PAS_chr1-4_0668, PAS_chr1-4_0437, PAS_chr1-4_0681, PAS_c121_0015, PAS_chr2-1_0012, PAS_chr2-1_0172, PAS_chr2-1_0211, PAS_chr2-1_0311, PAS_chr2-1_0335, PAS_chr2-1_0454, PAS_chr2-1_0488, PAS_chr2-1_0851, PAS_chr2-1_0586, PAS_chr2-1_0668, PAS_chr2-1_0701, PAS_chr2-1_0737, PAS_chr2-1_0785, PAS_chr2-2_0420, PAS_chr2-2_0009, PAS_chr3_0032, PAS_chr3_0147,
PAS_chr3_0315, PAS_chr3_0366, PAS_chr3_0436, PAS_chr3_0486, PAS_chr3_0527, PAS_chr3_0654, PAS_chr3_0697, PAS_chr3_0833, PAS_chr3_0868, PAS_chr3_0932, PAS_chr3_0996, PAS_chr4_0080, PAS_chr4_0091, PAS_chr4_0151, PAS_chr4_0238, PAS_chr4_0290, PAS_chr4_0337, PAS_chr4_0949, PAS_chr4_0439, PAS_chr4_0497, PAS_chr4_0620, PAS_chr4_0643, PAS_chr4_0691, PAS_chr4_0774, PAS_chr4_0815,
PAS_chr4_0841

RNA-seq analysis - WT vs TF Deletion (indirect evidence; PMID 41087568). Strain X-33. Condition: 0min: Cells were grown in YPD medium (1% yeast extract, 2% peptone, 2% glucose) at 30°C with shaking. For alkalinization experiments, exponentially growing cultures at pH 5.5 were shifted to pH 8.0 by addition of NaOH. Samples were collected at 0min (pre-shift) post-alkalinization. Genes negatively regulated (46):
PAS_chr1-1_0087, PAS_chr1-1_0473, PAS_chr1-1_0139, PAS_chr1-1_0329, PAS_chr1-1_0373, PAS_chr1-4_0010, PAS_chr1-4_0020, PAS_chr1-4_0095, PAS_chr1-4_0213, PAS_chr1-4_0437, PAS_chr1-4_0606, PAS_c121_0015, PAS_chr2-1_0028, PAS_chr2-1_0180, PAS_chr2-1_0209, PAS_chr2-1_0225, PAS_chr2-1_0307, PAS_chr2-1_0368, PAS_chr2-1_0371, PAS_chr2-1_0599, PAS_chr2-1_0617, PAS_chr2-1_0709, PAS_chr2-1_0797, PAS_chr2-2_0370, PAS_chr2-2_0306,
PAS_chr2-2_0490, PAS_chr2-2_0270, PAS_chr2-2_0263, PAS_chr2-2_0037, PAS_chr2-2_0009, PAS_chr2-2_0005, PAS_chr3_0020, PAS_chr3_0089, PAS_chr3_0301, PAS_chr3_1179, PAS_chr3_1195, PAS_chr3_0518, PAS_chr3_0622, PAS_chr3_1207, PAS_chr3_1049, PAS_chr4_0929, PAS_chr4_0499, PAS_chr4_0575, PAS_chr4_0583, PAS_chr4_0856, PAS_FragD_0031
